Organism: Homo sapiens
Source: CollecTRI2
Regulator class: DNA-binding transcription factor
Content: signed links from curated resources and from text mining of abstracts (ExTRI2); counts in brackets are statements of an increase or a decrease

Activated targets (2):
- INS (insulin): ExTRI2, NTNU Curated (2 up, 0 down); PMID 10924326, 11181533, 23656887, 23582329
- VCAM1 (vascular cell adhesion molecule 1): ExTRI2; PMID 26205961

Repressed targets (1):
- SIRT1 (sirtuin 1): NTNU Curated; PMID 22013015

Targets with no sign in the literature, given a positive sign by the database's default rules (1):
- MAPK14 (mitogen-activated protein kinase 14): NTNU Curated; PMID 11181533

Regulator: ZGLP1 (zinc finger GATA like protein 1)
